New early phenotypic markers for cucumber green mottle mosaic virus disease in cucumbers exposed to fluctuating extreme temperatures
New early phenotypic markers for cucumber green mottle mosaic virus disease in cucumbers exposed to fluctuating extreme temperatures. Ori Molad, et al. Sci Rep. 2021;11:19060. PMC8463606, F6

Molecular pathways and effectors susceptible to the proposed treatments with salicylic acid and 2,6-dichloro-isonicotinic acid. (I) SA upregulates PAL activity at three stages: PAL mRNA accumulation, PAL protein synthesis and phenolic compound accumulation. PAL involvement in synthesis of endogenous SA could accelerate the treatment effects. SA could also induce JA synthesis via a non-canonical pathway. (II) SA activation of SOD, GR and GST as well as its effect on downregulation of AO could alleviate oxidative stress associated with tobamovirus infections. (III) SA induced PAL could have a major effect on the phenylpropanoid pathway associated with ROI scavenging, thereby reducing oxidative stress, as well as instigation of systemic acquired resistance. Co-treatments with 2,6-dichloro-isonicotinic acid and SA, which additively activate systemic acquired resistance against tobamoviruses, could strengthen the SA effects. SA salicylic acid, PAL phenylalanine ammonia lyase, JA jasmonic acid, SOD superoxide dismutase, GR glutathione reductase, GST glutathione S-transferase, AO l-ascorbate oxidase, ROI reactive oxygen intermediates. A; B; C; D; E; F; G; H; I; J; K.
